Text mining of the figure suggests these Homo sapiens genes: UFM1, UFC1, UBA5, UFSP1, UFSP2, UFL1, CDK5RAP3

Caption: The conjugation pathway of Ubiquitin-Fold Modifier 1 (UFM1). Created using Figdraw V2.0 (https://www.figdraw.com). UFM1, ubiquitin-fold modifier 1; UFSP1/2, UFM1-specific peptidase 1/2; UBA5, ubiquitin-like modifier activating enzyme 5; UFC1, ubiquitin-fold modifier conjugating enzyme 1; UFL1, UFM1-specific ligase 1; UFBP1, UFM1-binding and PCI domain-containing protein 1; CDK5RAP3, cyclin-dependent kinase 5 regulatory subunit-associated protein 3
Paper: The Role of UFMylation in the Development and Progression of Gastric Cancer. Ying Fang, et al. Oncol Res. 2025;33(11). PMC12573206, F1
Pathway figure: UFMylation in the Development and Progression of Gastric Cancer
